Reaction catalysed:
- N(2),6-disulfo-D-glucosamine + H2O = N-sulfo-D-glucosamine + sulfate + H(+)
Rhea reactions: N(2),6-disulfo-D-glucosamine + H2O = N-sulfo-D-glucosamine + sulfate + H(+) (RHEA:15517)

This is EC 3.1.6.11, disulfoglucosamine-6-sulfatase.
Other names: N-sulfoglucosamine-6-sulfatase
Class: Hydrolases (EC 3.-.-.-) > Acting on ester bonds (EC 3.1.-.-) > Sulfuric ester hydrolases (EC 3.1.6.-)
Comments:
- May be identical with EC 3.1.6.14.
